MNXR195859: reaction in the MetaNetX namespace

Reaction: 1-formylindan-2-one (MNXM1370491) + H2O (WATER) = CO2 (MNXM13) + indan-2-one (MNXM5181) + 2 e(-) (MNXM861)
Not balanced or not checked.
Compounds:
- 1-formylindan-2-one (MNXM1370491; chebi:28779), C10H8O2, charge 0, SMILES O=CC1C(=O)CC2=C1C=CC=C2
- H2O (WATER; mnx:WATER), H2O, charge 0, SMILES [H]O[H]
- CO2 (MNXM13; chebi:16526), CO2, charge 0, SMILES O=C=O
- indan-2-one (MNXM5181; chebi:27930), C9H8O, charge 0, SMILES O=C1CC2=CC=CC=C2C1
- e(-) (MNXM861; chebi:10545)

The same reaction in each source database:
- KEGG R05545: 1-Formyl-2-indanone + H2O <=> 2-Indanone + CO2 + 2 H+ + 2 e-
